Reaction: 3-phosphoshikimate (MNXM1265) + phosphoenolpyruvate (MNXM73) = 5-O-(1-carboxyvinyl)-3-phosphoshikimate (MNXM1365) + phosphate (MNXM9)
Mass and charge balanced.
Compounds:
- 3-phosphoshikimate (MNXM1265; chebi:145989), C7H8O8P, charge -3, SMILES O=C([O-])C1=C[C@@H](OP(=O)([O-])[O-])[C@@H](O)[C@H](O)C1
- phosphoenolpyruvate (MNXM73; chebi:58702), C3H2O6P, charge -3, SMILES C=C(OP(=O)([O-])[O-])C(=O)[O-]
- 5-O-(1-carboxyvinyl)-3-phosphoshikimate (MNXM1365; chebi:57701), C10H9O10P, charge -4, SMILES C=C(O[C@@H]1CC(C(=O)[O-])=C[C@@H](OP(=O)([O-])[O-])[C@H]1O)C(=O)[O-]
- phosphate (MNXM9; chebi:43474), HO4P, charge -2, SMILES [H]OP(=O)([O-])[O-]

The same reaction in each source database:
- BiGG: 5-O-(1-Carboxyvinyl)-3-phosphoshikimate + Phosphate = Phosphoenolpyruvate + Shikimate 5-phosphate
- BiGG: 5-O-(1-Carboxyvinyl)-3-phosphoshikimate + H+ + Phosphate = Phosphoenolpyruvate + Shikimate 5-phosphate
- KEGG: Phosphoenolpyruvate + Shikimate 3-phosphate <=> Orthophosphate + 5-O-(1-Carboxyvinyl)-3-phosphoshikimate
- MetaCyc: shikimate 3-phosphate + phosphoenolpyruvate <=> 5-enolpyruvoyl-shikimate 3-phosphate + phosphate
- Rhea: 3-phosphoshikimate + phosphoenolpyruvate = 5-O-(1-carboxyvinyl)-3-phosphoshikimate + phosphate
- SABIO-RK: Phosphoenolpyruvate + Shikimate 3-phosphate = Phosphate + 5-O-(1-Carboxyvinyl)-3-phosphoshikimate
- ModelSEED: Phosphoenolpyruvate + 3-phosphoshikimate = Phosphate + 5-O--1-Carboxyvinyl-3-phosphoshikimate
- VMH: Phosphoenolpyruvate + Shikimate 5-phosphate => hydrogenphosphate + 5-O-(1-Carboxyvinyl)-3-phosphoshikimate

Names: 3-phosphoshikimate 1-carboxyvinyltransferase; phosphoenolpyruvate:3-phosphoshikimate 5-O-(1-carboxyvinyl)-transferase; Phosphoenolpyruvate:3-phosphoshikimate 5-O-(1-carboxyvinyl)-transferase; 3-enolpyruvylshikimate 5-phosphate synthase; 3-enolpyruvylshikimic acid-5-phosphate synthetase; 3-phosphoshikimate 1-carboxyvinyltransferase, irreversible; 3-phosphoshikimate1-carboxyvinyltransferase; 5'-enolpyruvylshikimate-3-phosphate synthase; 5-O-(1-carboxyvinyl)-transferase; 5-enolpyruvyl-3-phosphoshikimate synthase; 5-enolpyruvylshikimate-3-phosphate synthase; 5-enolpyruvylshikimate-3-phosphate synthetase; 5-enolpyruvylshikimate-3-phosphoric acid synthase; EPSP synthase; Phosphoenolpyruvate:3-phosphoshikimate; R03460; enolpyruvylshikimate phosphate synthase; rxn51_p
EC numbers: 2.5.1.19 (3-phosphoshikimate 1-carboxyvinyltransferase)
Source identifiers: BiGG PSCIT, BiGG PSCVT, BiGG PSCVT_1, KEGG R03460, MetaCyc 2.5.1.19-RXN, Rhea 21256, SABIO-RK 3254, ModelSEED rxn02476, ModelSEED rxn33166, VMH PSCVT
MetaNetX MNXR103226
